CNOT7 (CCR4-NOT transcription complex subunit 7)
Homo sapiens, CollecTRI

Content: signed transcription factor to target gene interactions collected from curated and text-mined resources

Repressed targets (2):
- CXCL8 (C-X-C motif chemokine ligand 8): GOA; PMID 25038453
- ICAM1 (intercellular adhesion molecule 1): GOA; PMID 25038453

Targets with no sign in the literature, counted as activated by default (2):
- PMP22 (peripheral myelin protein 22): TRRUST; PMID 15937477
- MSMB (microseminoprotein beta): TRRUST; PMID 15937477
